One subsystem of OptFlux repository model iMF721, a genome-scale metabolic model of an organism that the file does not name: 90 reactions and 77 genes.
The model file names no subsystems; reactions are grouped by the subsystem or pathway that their identifiers have in BiGG, VMH, KEGG or MetaCyc, so a group may be only a fragment of its pathway.

reaction | equation | compartment | EC | gene rule | PMID
Ammonia transport via diffusion | NH3 [extracellular] <-> NH3 [cytosol] | several | - | PSHAa2257 | -
Octadecanoate transport via proton symport | H+ [extracellular] + ocdca [extracellular] <-> H+ [cytosol] + ocdca [cytosol] | several | - | PSHAa2426 | -
choline transport via proton symport | H+ [extracellular] + Choline [extracellular] <-> H+ [cytosol] + Choline [cytosol] | several | - | (PSHAa1436) or (PSHAa2041) | -
Hypoxanthine ion-coupled transport | H+ [extracellular] + HYXN [extracellular] <-> H+ [cytosol] + HYXN [cytosol] | several | - | PSHAa1160 | -
Vitamin ABC transport | H2O [cytosol] + ATP [cytosol] + Vitamin B12 [extracellular] -> ADP [cytosol] + Phosphate [cytosol] + H+ [cytosol] + Vitamin B12 [cytosol] | several | - | PSHAa2566 and PSHAa2562 | -
SERt2 | L-Serine [extracellular] + H+ [extracellular] <-> L-Serine [cytosol] + H+ [cytosol] | several | 2.A.42.-.- | PSHAa0200 | -
INSt2r | H+ [extracellular] + Inosine [extracellular] <-> H+ [cytosol] + Inosine [cytosol] | several | - | PSHAb0079 | -
ZN2t4 | Zn2+ [cytosol] + H+ [extracellular] + K+ [extracellular] <-> Zn2+ [extracellular] + H+ [cytosol] + K+ [cytosol] | several | - | PSHAb0288 | -
Orthophosphate-ABC transport | H2O [cytosol] + ATP [cytosol] + Phosphate [extracellular] -> ADP [cytosol] + 2 Phosphate [cytosol] + H+ [cytosol] | several | 3.6.3.27, 3.A.1.7.-, 7.3.2.1 | PSHAa0311 and PSHAa0310 and PSHAa0309 and PSHAa0599 | -
iron (II) transport via ABC system | H2O [cytosol] + ATP [cytosol] + Fe2+ [extracellular] -> ADP [cytosol] + Phosphate [cytosol] + H+ [cytosol] + Fe2+ [cytosol] | several | - | UNIVERSAL | -
cytochrome oxidase bd (menaquinol-8: 2 protons) | 0.5 O2 [cytosol] + 2 H+ [cytosol] + Menaquinol 8 [cytosol] -> H2O [cytosol] + 2 H+ [extracellular] + Menaquinone 8 [cytosol] | several | - | (PSHAa2228 and PSHAa2229 and PSHAa2230 and PSHAa2231) or (PSHAa2530 and PSHAa2529) or (PSHAa2018 and PSHAa2019) or (PSHAa1651) | -
Sulfate-ABC transport | H2O [cytosol] + ATP [cytosol] + Sulfate [extracellular] -> ADP [cytosol] + Phosphate [cytosol] + Sulfate [cytosol] + H+ [cytosol] | several | 3.6.3.25 | PSHAa1068 | -
sulfate transport in via proton symport | Sulfate [extracellular] + H+ [extracellular] <-> Sulfate [cytosol] + H+ [cytosol] | several | 2.A.53.-.- | PSHAa1403 | -
Cytidine ion-coupled transport | H+ [extracellular] + Cytidine [extracellular] <-> H+ [cytosol] + Cytidine [cytosol] | several | - | PSHAb0079 | -
LYSt3r | L-Lysine [cytosol] + H+ [extracellular] <-> L-Lysine [extracellular] + H+ [cytosol] | several | - | (PSHAb0051) or (PSHAa1237) | -
deoxyguanosine transport in via proton symport | H+ [extracellular] + Deoxyguanosine [extracellular] <-> H+ [cytosol] + Deoxyguanosine [cytosol] | several | - | PSHAb0079 | -
chlorideion transport out via diffusion | Cl- [extracellular] <-> Cl- [cytosol] | several | - | UNIVERSAL | -
manganese transport in via proton symport | Mn2+ [extracellular] + H+ [extracellular] -> Mn2+ [cytosol] + H+ [cytosol] | several | 2.A.55.-.- | PSHAa1705 | -
butanoate transport in via proton symport | H+ [extracellular] + Butyrate [extracellular] <-> H+ [cytosol] + Butyrate [cytosol] | several | - | PSHAa0136 | -
Uridine ion-coupled transport | H+ [extracellular] + Uridine [extracellular] <-> H+ [cytosol] + Uridine [cytosol] | several | - | PSHAb0079 | -
potassium transport out via proton antiport | H+ [extracellular] + K+ [cytosol] <-> H+ [cytosol] + K+ [extracellular] | several | 2.A.37.-.- | PSHAa0020 and PSHAa0015 | -
phosphate ABC transporter permease protein | PPi [cytosol] + H+ [cytosol] -> PPi [extracellular] + H+ [extracellular] | several | - | PSHAa0314 | -
Thymidine ion-coupled transport | H+ [extracellular] + Thymidine [extracellular] <-> H+ [cytosol] + Thymidine [cytosol] | several | - | PSHAb0079 | -
Potassium uptake | K+ [extracellular] <-> K+ [cytosol] | several | 1.A.1.-.- | (PSHAa0714) or (PSHAa2557) or (PSHAa2520) or (PSHAa0948) or (PSHAa2182) | -
H2Ot5 | H2O [extracellular] <-> H2O [cytosol] | several | - | none (spontaneous) | -
cadmium transport out via ABC system | H2O [cytosol] + ATP [cytosol] + Cd2+ [cytosol] -> ADP [cytosol] + Phosphate [cytosol] + H+ [cytosol] + Cd2+ [extracellular] | several | 3.6.3.3, 3.6.3.46, 3.A.3.-.- | PSHAa1011 | -
cadminum transport out via antiport | H+ [extracellular] + K+ [extracellular] + Cd2+ [cytosol] <-> H+ [cytosol] + K+ [cytosol] + Cd2+ [extracellular] | several | - | PSHAb0288 | -
Maltotriose transport via ABC system | H2O [cytosol] + ATP [cytosol] + Amylotriose [extracellular] -> ADP [cytosol] + Phosphate [cytosol] + H+ [cytosol] + Amylotriose [cytosol] | several | 3.6.3.18 | PSHAb0217 | -
transport of (r)-3-hydroxybutanoate [extraorganism-cytosol](passive) | (R)-3-Hydroxybutanoate [extracellular] <-> (R)-3-Hydroxybutanoate [cytosol] | several | - | PSHAa2946 | -
Fe3+-ABC transport | H2O [cytosol] + ATP [cytosol] + fe3 [extracellular] -> ADP [cytosol] + Phosphate [cytosol] + H+ [cytosol] + fe3 [cytosol] | several | 3.6.3.30, 7.2.2.e | UNIVERSAL | -
GLUt2 | L-Glutamate [extracellular] + H+ [extracellular] <-> L-Glutamate [cytosol] + H+ [cytosol] | several | - | PSHAa1917 | -
GLUt4i | L-Glutamate [extracellular] + Na+_Na [extracellular] <-> L-Glutamate [cytosol] + Na+_Na [cytosol] | several | - | (PSHAa2084) or (PSHAa1917) | -
Pantothenate sodium symporter | PAN [extracellular] + Na+_Na [extracellular] <-> PAN [cytosol] + Na+_Na [cytosol] | several | - | PSHAb0443 | -
malate-H+/Na+-lactate antiporter | 2 H+ [extracellular] + L-Malate [extracellular] + L-Lactate [cytosol] + Na+_Na [cytosol] <-> 2 H+ [cytosol] + L-Malate [cytosol] + L-Lactate [extracellular] + Na+_Na [extracellular] | several | - | PSHAa1677 | -
Na+/malate symporter | L-Malate [extracellular] + Na+_Na [extracellular] <-> L-Malate [cytosol] + Na+_Na [cytosol] | several | - | PSHAa1677 | -
Na+ lactate / malate H+ antiporter | H+ [cytosol] + L-Malate [cytosol] + D-Lactate [extracellular] + Na+_Na [extracellular] <-> H+ [extracellular] + L-Malate [extracellular] + D-Lactate [cytosol] + Na+_Na [cytosol] | several | - | PSHAa1677 | -
Proton sodium antiport | H+ [cytosol] + Na+_Na [extracellular] <-> H+ [extracellular] + Na+_Na [cytosol] | several | - | (PSHAa1248) or (PSHAb0350 and PSHAa2010) or (PSHAa0523) or (PSHAb0555) | -
glycine reversible transport via sodium symport | Glycine [extracellular] + Na+_Na [extracellular] <-> Glycine [cytosol] + Na+_Na [cytosol] | several | - | (PSHAa1898) or (PSHAa1913) | -
Na+:proline symport | L-Proline [extracellular] + Na+_Na [extracellular] <-> L-Proline [cytosol] + Na+_Na [cytosol] | several | - | PSHAa0833 | -
L-lactate reversible transport via proton symport | H+ [extracellular] + L-Lactate [extracellular] <-> H+ [cytosol] + L-Lactate [cytosol] | several | - | PSHAa0978 | -
Mercury (Hg+2) ABC transporter | H2O [cytosol] + ATP [cytosol] + Hg2+ [cytosol] -> ADP [cytosol] + Phosphate [cytosol] + H+ [cytosol] + Hg2+ [extracellular] | several | - | PSHAa1011 | -
O2 transport via diffusion | O2 [extracellular] <-> O2 [cytosol] | several | - | none (spontaneous) | -
CO2 transport via diffusion | CO2 [extracellular] <-> CO2 [cytosol] | several | - | none (spontaneous) | -
Hexadecanoate transport via proton symport | H+ [extracellular] + Palmitate [extracellular] <-> H+ [cytosol] + Palmitate [cytosol] | several | - | PSHAa2426 | -
deoxyuridine transport in via proton symport | H+ [extracellular] + Deoxyuridine [extracellular] <-> H+ [cytosol] + Deoxyuridine [cytosol] | several | - | PSHAb0079 | -
deoxyinosine transport in via proton symport | H+ [extracellular] + Deoxyinosine [extracellular] <-> H+ [cytosol] + Deoxyinosine [cytosol] | several | - | PSHAb0079 | -
Cob(1)alamin transport via ABC system | H2O [cytosol] + ATP [cytosol] + Cbl [extracellular] -> ADP [cytosol] + Phosphate [cytosol] + H+ [cytosol] + Cbl [cytosol] | several | 3.6.3.33 | PSHAa2566 and PSHAa2562 and PSHAa2275 | -
cytochrome oxidase bo3 (ubiquinol-8: 2.5 protons) | 0.5 O2 [cytosol] + 2.5 H+ [cytosol] + Ubiquinol-8 [cytosol] -> H2O [cytosol] + 2.5 H+ [extracellular] + Ubiquinone-8 [cytosol] | several | - | (PSHAa2228 and PSHAa2229 and PSHAa2230 and PSHAa2231) or (PSHAa2530 and PSHAa2529) or (PSHAa2018 and PSHAa2019 and PSHAa2021 and PSHAa2022) or (PSHAa1651) | -
cytochrome-c oxidase (H+/e- = 2) | 0.5 O2 [cytosol] + 6 H+ [cytosol] + 2 Cytochrome c2+ [cytosol] <-> H2O [cytosol] + 4 H+ [extracellular] + 2 Cytochrome c3+ [cytosol] | several | 1.9.3.1 | PSHAa2869 and PSHAa2871 and PSHAa2872 | -
Uracil ion-coupled transport | H+ [extracellular] + Uracil [extracellular] <-> H+ [cytosol] + Uracil [cytosol] | several | 2.A.40.-.- | PSHAb0378 | -
DADNt2 | H+ [extracellular] + Deoxyadenosine [extracellular] <-> H+ [cytosol] + Deoxyadenosine [cytosol] | several | - | PSHAb0079 | -
acetoacetate transport via proton symport | H+ [extracellular] + Acetoacetate [extracellular] <-> H+ [cytosol] + Acetoacetate [cytosol] | several | - | PSHAa0136 | -
D-mannose transport in via proton symport | H+ [extracellular] + D-Mannose [extracellular] <-> H+ [cytosol] + D-Mannose [cytosol] | several | - | PSHAa1997 | -
Lead (Pb+2) ABC transporter | H2O [cytosol] + ATP [cytosol] + Pb [cytosol] -> ADP [cytosol] + Phosphate [cytosol] + H+ [cytosol] + Pb [extracellular] | several | - | PSHAa1011 | -
ADNt2r | H+ [extracellular] + Adenosine [extracellular] <-> H+ [cytosol] + Adenosine [cytosol] | several | - | PSHAb0079 | -
cobalt transport in/out via permease (no H+) | Co2+ [cytosol] <-> Co2+ [extracellular] | several | - | PSHAa2579 | -
maltohexaose transport via ABC system | H2O [cytosol] + ATP [cytosol] + Maltohexaose [extracellular] -> ADP [cytosol] + Phosphate [cytosol] + H+ [cytosol] + Maltohexaose [cytosol] | several | - | PSHAb0217 | -
Maltose-ABC transport | H2O [cytosol] + ATP [cytosol] + Maltose [extracellular] -> ADP [cytosol] + Phosphate [cytosol] + H+ [cytosol] + Maltose [cytosol] | several | 3.6.3.18, 3.6.3.19, 3.A.1.1.- | PSHAb0217 | -
Urea transport via facilitate diffusion | Urea [extracellular] <-> Urea [cytosol] | several | - | none (spontaneous) | -
Cobalamin uptake in via ABC transport | H2O [cytosol] + ATP [cytosol] + Vitamin B12r [extracellular] -> ADP [cytosol] + Phosphate [cytosol] + H+ [cytosol] + Vitamin B12r [cytosol] | several | 3.6.3.33 | PSHAa2566 and PSHAa2562 | -
maltose transport via PEP:Pyr PTS | Phosphoenolpyruvate [cytosol] + Maltose [extracellular] <-> Pyruvate [cytosol] + maltose-6-phosphate [cytosol] | several | - | PSHAb0217 | -
Tetradecanoate transport via proton symport | H+ [extracellular] + Myristic acid [extracellular] <-> H+ [cytosol] + Myristic acid [cytosol] | several | - | PSHAa2426 | -
hydrogenase (ubiquinone-8: 2 protons) | 2 H+ [cytosol] + H2 [cytosol] + Ubiquinone-8 [cytosol] -> 2 H+ [extracellular] + Ubiquinol-8 [cytosol] | several | 1.18.99.1 | PSHAa2018 | -
PIt6 | Phosphate [extracellular] + H+ [extracellular] <-> Phosphate [cytosol] + H+ [cytosol] | several | 2.A.20.-.- | PSHAa0314 | -
TYRt6 | H+ [extracellular] + L-Tyrosine [extracellular] <-> H+ [cytosol] + L-Tyrosine [cytosol] | several | 2.A.3.1.- | PSHAa2117 | -
Deoxycytidine ion-coupled transport | H+ [extracellular] + Deoxycytidine [extracellular] <-> H+ [cytosol] + Deoxycytidine [cytosol] | several | - | PSHAb0079 | -
Spermidine-ABC transport | H2O [cytosol] + ATP [cytosol] + Spermidine [extracellular] -> ADP [cytosol] + Phosphate [cytosol] + H+ [cytosol] + Spermidine [cytosol] | several | 3.6.3.31 | AUTOCOMPLETION | -
Trimetaphosphate transport in via proton symport | H+ [extracellular] + Thiamine phosphate [extracellular] <-> H+ [cytosol] + Thiamine phosphate [cytosol] | several | - | AUTOCOMPLETION | -
calcium transport via ABC system | H2O [cytosol] + ATP [cytosol] + Ca2+ [extracellular] -> ADP [cytosol] + Phosphate [cytosol] + Ca2+ [cytosol] + H+ [cytosol] | several | 3.6.3.- | AUTOCOMPLETION | -
Leucine uptake | L-Leucine [extracellular] + H+ [extracellular] -> H+ [cytosol] + L-Leucine [cytosol] | several | - | (PSHAa1286) or (PSHAa0859) | -
Nitrate (NO3- uptake) | Nitrate [extracellular] <-> Nitrate [cytosol] | several | - | (PSHAa1403) or (PSHAa2661) | -
Dipeptide transport via ABC system (ala-thr) | ATP [cytosol] + H2O [cytosol] + ala-L-Thr-L [extracellular] <-> ADP [cytosol] + Phosphate [cytosol] + H+ [cytosol] + ala-L-Thr-L [cytosol] | several | 3.A.1.5.- | PSHAa2455 | -
peptidoglycan synthesis | Undecaprenyl-diphospho-N-acetylmuramoyl--N-acetylglucosamine-L-ala-D-glu-meso-2-6-diaminopimeloyl-D-ala-D-ala [cytosol] -> 0.8 D-Alanine [cytosol] + Bactoprenyl diphosphate [cytosol] + 0.9208 generic peptidoglycan (mass) [extracellular] | several | - | GapFill | -
Glutamine transport | L-Glutamine [extracellular] + H+ [extracellular] -> L-Glutamine [cytosol] + H+ [cytosol] | several | - | (PSHAa2661) or (PSHAa2174) | -
Asparagine transport | L-Asparagine [extracellular] + 2 H+ [extracellular] -> L-Asparagine [cytosol] + 2 H+ [cytosol] | several | - | PSHAa1997 | -
Pyruvate transport via proton symport | Pyruvate [extracellular] + H+ [extracellular] -> Pyruvate [cytosol] + H+ [cytosol] | several | - | PSHAa0587 | -
Alanine transport | L-Alanine [extracellular] + H+ [extracellular] -> L-Alanine [cytosol] + H+ [cytosol] | several | - | (PSHAa2661) or (PSHAa2174) | -
Galactose transport | Galactose [extracellular] + H+ [extracellular] -> Galactose [cytosol] + H+ [cytosol] | several | - | PSHAa2550 | -
Gluconate transport | GLCN [extracellular] + H+ [extracellular] -> GLCN [cytosol] + H+ [cytosol] | several | - | PSHAb0479 | -
N-acetylneuraminate transport | Neu5Ac [extracellular] + H+ [extracellular] -> Neu5Ac [cytosol] + H+ [cytosol] | several | - | GapFill | -
Mannitol transport via proton symport | D-Mannitol [extracellular] + H+ [extracellular] -> D-Mannitol [cytosol] + H+ [cytosol] | several | - | PSHAa1997 | -
Aspartate transport | L-Aspartate [extracellular] + 2 H+ [extracellular] -> L-Aspartate [cytosol] + 2 H+ [cytosol] | several | 3.6.3.21 | PSHAa1997 | -
Glutamate transport | L-Glutamate [extracellular] + H+ [extracellular] -> H+ [cytosol] + L-Glutamate [cytosol] | several | - | PSHAa1997 | -
ATP:D-fructose 6-phosphotransferase | ATP [boundary] + D-Fructose [cytosol] -> D-fructose-6-phosphate [cytosol] + ADP [cytosol] | several | 2.7.1.1, 2.7.1.4 | PSHAb0209 | -
Acid:CoA ligase (AMP-forming) | ATP [cytosol] + CoA [cytosol] + Acid [boundary] <-> PPi [cytosol] + AMP [cytosol] + Acyl-CoA [cytosol] | several | 6.2.1.2 | GapFill | -
Fumarate transport via proton symport (2 H) | Fumarate [extracellular] -> Fumarate [cytosol] | several | - | PSHAa1346 | -
magnesium transport in/out via permease (no H+) | Mg_Mg [cytosol] <-> Mg_Mg [extracellular] | several | 1.A.35.-.- | PSHAa2579 | -
magnesium transport via ABC system | H2O [cytosol] + ATP [cytosol] + Mg_Mg [extracellular] -> ADP [cytosol] + Phosphate [cytosol] + H+ [cytosol] + Mg_Mg [cytosol] | several | 3.6.3.2, 7.2.2.m | UNIVERSAL | -
Copper transport via ABC system | H2O [cytosol] + ATP [cytosol] + Cu2+ [extracellular] -> ADP [cytosol] + Phosphate [cytosol] + Cu2+ [cytosol] + H+ [cytosol] | several | - | (PSHAa1847) or (PSHAa1011) | -
Copper export via ATPase | H2O [cytosol] + ATP [cytosol] + Cu2+ [cytosol] -> ADP [cytosol] + Phosphate [cytosol] + Cu2+ [extracellular] + H+ [cytosol] | several | 3.6.3.-, 3.6.3.4, 3.A.3.-.- | (PSHAa1847) or (PSHAa1011) | -

Subsystem: Transport